Organism: Thermosipho africanus (strain TCF52B)

Sub-pathway: acetyl-CoA from acetate
Step 1 of 2: Acetate kinase, gene ackA (THA_1612), UniProt B7IDH3, EC 2.7.2.1
  acetate + ATP = acetyl phosphate + ADP [RHEA:11352]
  Cofactors: Mg(2+), Mn(2+)
  Location: Cytoplasm
  Function: Catalyzes the formation of acetyl phosphate from acetate and ATP. Can also catalyze the reverse reaction.
  Evidence for the pathway: by sequence model

Pathway: acetyl-CoA biosynthesis (metabolic intermediate biosynthesis) in Thermosipho africanus (strain TCF52B).
